Reaction: NADH + H(+) + 17alpha-hydroxyprogesterone = (17R,20S)-17,20-dihydroxypregn-4-en-3-one + NAD(+)
Mass and charge balanced.
Compounds:
- NADH (MNXM10; chebi:57945), C21H27N7O14P2, charge -2, SMILES NC(=O)C1=CN([C@@H]2O[C@H](COP(=O)([O-])OP(=O)([O-])OC[C@H]3O[C@@H](N4C=NC5=C4N=CN=C5N)[C@H](O)[C@@H]3O)[C@@H](O)[C@H]2O)C=CC1
- H(+) (MNXM1; mnx:PROTON), H, charge 1, SMILES [H+]
- 17alpha-hydroxyprogesterone (MNXM730450; chebi:17252), C21H30O3, charge 0, SMILES CC(=O)[C@@]1(O)CC[C@H]2[C@@H]3CCC4=CC(=O)CC[C@]4(C)[C@H]3CC[C@@]21C
- (17R,20S)-17,20-dihydroxypregn-4-en-3-one (MNXM1370686; chebi:16418), C21H32O3, charge 0, SMILES C[C@H](O)[C@@]1(O)CC[C@H]2[C@@H]3CCC4=CC(=O)CC[C@]4(C)[C@H]3CC[C@@]21C
- NAD(+) (MNXM8; chebi:57540), C21H26N7O14P2, charge -1, SMILES NC(=O)C1=CC=C[N+]([C@@H]2O[C@H](COP(=O)([O-])OP(=O)([O-])OC[C@H]3O[C@@H](N4C=NC5=C4N=CN=C5N)[C@H](O)[C@@H]3O)[C@@H](O)[C@H]2O)=C1

The same reaction in each source database:
- Rhea: (17R,20S)-17,20-dihydroxypregn-4-en-3-one + NAD(+) = 17alpha-hydroxyprogesterone + NADH + H(+)
- SABIO-RK: NAD+ + 17alpha,20alpha-Dihydroxypregn-4-en-3-one = NADH + H+ + 17alpha-Hydroxyprogesterone
- ModelSEED: NAD + 17alpha,20alpha-Dihydroxypregn-4-en-3-one = NADH + H+ + 17alpha-Hydroxyprogesterone

Names: 20alpha-hydroxy steroid dehydrogenase; 1.1.1.149-RXN.c.metaexp.NAD_NADH; 17alpha,20alpha-Dihydroxypregn-4-en-3-one:NAD+ 20-oxidoreductase; 20alpha-HSD; 20alpha-HSDH; 20alpha-hydroxysteroid dehydrogenase; 20alpha-hydroxysteroid:NAD(P)+ 20-oxidoreductase; 3(or 17)beta-hydroxysteroid dehydrogenase
EC numbers: 1.1.1.149 (20alpha-hydroxysteroid dehydrogenase); 1.1.1.51 (3(or 17)beta-hydroxysteroid dehydrogenase)
Source identifiers: Rhea 15853, SABIO-RK 3134, ModelSEED rxn02383
MetaNetX MNXR151417
